L-leucine biosynthesis in Yersinia pestis bv. Antiqua (strain Antiqua)

Class: Amino-acid biosynthesis

Sub-pathway: L-leucine from 3-methyl-2-oxobutanoate
Step 1 of 4: 2-isopropylmalate synthase, gene leuA (YPA_3564), UniProt Q1C1Z6, EC 2.3.3.13
  3-methyl-2-oxobutanoate + acetyl-CoA + H2O = (2S)-2-isopropylmalate + CoA + H(+) [RHEA:21524]
  Cofactors: Mn(2+)
  Location: Cytoplasm
  Function: Catalyzes the condensation of the acetyl group of acetyl-CoA with 3-methyl-2-oxobutanoate (2-ketoisovalerate) to form 3-carboxy-3-hydroxy-4-methylpentanoate (2-isopropylmalate).
  Evidence for the pathway: by sequence model
Step 2 of 4: 3-isopropylmalate dehydratase large subunit, gene leuC (YPA_3566), UniProt Q1C1Z4, EC 4.2.1.33
  (2R,3S)-3-isopropylmalate = (2S)-2-isopropylmalate [RHEA:32287]
  Cofactors: [4Fe-4S] cluster
  Evidence for the pathway: by sequence model
Step 2 of 4: 3-isopropylmalate dehydratase small subunit, gene leuD (YPA_3567), UniProt Q1C1Z3, EC 4.2.1.33
  (2R,3S)-3-isopropylmalate = (2S)-2-isopropylmalate [RHEA:32287]
  Evidence for the pathway: by sequence model
